Text mining of the figure suggests these Homo sapiens genes: IRS1, CD36, ACY1, FOXO1, PDC, PDK4
Text mining of the figure suggests these Mus musculus genes: Irs1, Cd36, Dh, Acy1, Foxo1, Pdc, Pdk4

Caption: Pivotal role of pyruvate dehydrogenase kinase 4 (PDK4) in regulating the metabolic switch between glucose and fatty acid oxidation in skeletal muscle in physiological and pathological conditions. (a) In the physiological condition, insulin signaling‐mediated protein kinase B (AKT) and forkhead box protein O1 (FOXO1) pathway regulates PDK4 expression. Low expression of PDK4 and optimal mitochondrial Ca2+ entry through the inositol 1,4,5 trisphosphate receptor type 1 (IP3R1)–glucose‐regulated protein 75 (GRP75)–voltage‐dependent anion‐selective channel 1 (VDAC1) complex at mitochondria‐associated endoplasmic reticulum (ER) membrane (MAM) stimulates pyruvate dehydrogenase phosphatase 1 (PDP1), isocitrate dehydrogenase (IDH), α‐ketoglutarate dehydrogenase (αKGDH) and adenosine triphosphate (ATP) synthase activity to enhance glucose oxidation, whereas a decline in insulin level induces PDK4 to activate fatty acid oxidation through inhibition of pyruvate dehydrogenase complex (PDC). This signaling feedback loop plays a crucial role in controlling the metabolic switch and stability. (b) The pathological condition caused by defective insulin signaling or increasing fatty acid level upregulates PDK4 expression and stability. Prolonged induction of PDK4 suppresses pyruvate oxidation and enhances mitochondrial Ca2+ flux through MAM to drive fatty acid oxidation, leading to metabolic instability. A constant increase of mitochondrial Ca2+ level promotes mitochondrial membrane potential (MMP) loss and reactive oxygen species (ROS) generation results in opening of permeability transition pore (mPTP). In contrast, excessive mitochondrial ROS production induces ER‐stress and activates c‐Jun N‐terminal kinase 1 (JNK1) which negatively affects insulin signaling through inhibition of insulin receptor substrate 1 (IRS1). ADP, adenosine diphosphate; ANT, adenine nucleotide translocator; CD36, cluster of differentiation 36; CypD, cyclophilin D; Cyto‐C, cytochrome C; ETC, electron transport chain; FFA, free fatty acid; GLUT4, glucose transporter 4; GRP75, glucose‐regulated protein 75; IR, insulin receptor; Lon‐P, mitochondrial Lon proteases; mPTP, mitochondrial permeability transition pore; PDC, pyruvate dehydrogenase complex; PI3K, Phosphoinositide 3‐kinases; TCA, tricarboxylic acid cycle; VDAC1, voltage‐dependent anion‐selective channel 1.
Paper: Loss of metabolic flexibility as a result of overexpression of pyruvate dehydrogenase kinases in muscle, liver and the immune system: Therapeutic targets in metabolic diseases. Jae‐Han Jeon, et al. J Diabetes Investig. 2021 Jan;12(1):21-31. PMC7779278, F1
Pathway figure: Pivotal role of pyruvate dehydrogenase kinase 4 (PDK4) in regulating the metabolic switch between glucose and fatty acid oxidation in skeletal muscle in physiological and pathological conditions
